tRNAPhe-Containing-isowyosine-37 (cpd36637) in ModelSEED biochemistry

formula C14H15N5O11P2R2, charge -2; SMILES *OP(=O)([O-])OC[C@H]1O[C@@H](n2cnc3c(=O)n4c(C)c(C)[nH]c4nc32)[C@H](O)[C@@H]1OP(=O)([O-])O*

Synonyms: imG237 in tRNAPhe; isowyosine37 in tRNAPhe

MetaCyc tRNAPhe-Containing-isowyosine-37

Formed in:
- S-Adenosyl-L-methionine + tRNAPhe-Containing-4-demethylwyosine-37 <=> S-Adenosyl-homocysteine + H+ + tRNAPhe-Containing-isowyosine-37 (rxn46971)
Consumed in:
- S-Adenosyl-L-methionine + tRNAPhe-Containing-isowyosine-37 <=> S-Adenosyl-homocysteine + H+ + tRNAPhe-Containing-methylwyosine-37 (rxn41479)